Reaction: 4-Amino-2-hydroxylamino-6-nitrotoluene <=> 2,4-Diamino-6-nitrotoluene
KEGG reaction R08049

## Equation
4-Amino-2-hydroxylamino-6-nitrotoluene <=> 2,4-Diamino-6-nitrotoluene

## Compounds
2,4-Diamino-6-nitrotoluene (C16396, C7H9N3O2)
4-Amino-2-hydroxylamino-6-nitrotoluene (C16403, C7H9N3O3)

## Substrate-product pairs
2,4-Diamino-6-nitrotoluene / 4-Amino-2-hydroxylamino-6-nitrotoluene (RC01760)

## Pathways
Nitrotoluene degradation (map00633)
Microbial metabolism in diverse environments (map01120)

## Comment
unclear reaction
